EC 3.4.21.5: thrombin (BRENDA) (part 11 of 14)
Reaction: selective cleavage of Arg-/-Gly bonds in fibrinogen to form fibrin and release fibrinopeptides A and B

Post-translational modification:
- Staphylococcus aureus staphylocoagluase activates proenzyme without proteolysis. Staphylocoagulase-enzyme complex forms a dimer that binds substrate fibrinogen with dissociation constant of 8-34 nM; Homo sapiens [Panizzi 2006]
- proteolytic modification (activation of prothrombin by snake venom from Oxyuranus scutellatus); Salmo salar [Michaud 2002]
- proteolytic modification (activation of prothrombin through cleavage by tissue factor, can be blocked with a TF-neutralizing antibody and TF-siRNA); Homo sapiens [Kerk 2010]
- proteolytic modification (activation of recombinant wild-type and mutant DELTAK9 prothrombins by Taipan snake venom treatment); Homo sapiens [De Cristofaro 2004]
- proteolytic modification (activation of the recombinant wild-type and mutant enzymes by snake venom enzyme ecarin); Homo sapiens [Prasad 2004]
- proteolytic modification (active thrombin is generated from thrombinogen by proteolytic cleavage); Homo sapiens [Kawanami 2011]
- proteolytic modification (prothrombin requires activation by proteolytic cleavage, clevage sites are R155, R271, and R286, in vitro activation by Taipan snake venom); Homo sapiens [Bae 2007]
- proteolytic modification (recombinant mutant prothrombins are activated through proteolytic cleavage using crude venom from Echis carinatus and 1:100 dilution of venom from Agkistrodon acutus in the presence of 10 mM benzamidine and 10 mM CaCl2); Homo sapiens [Marino 2010]
- proteolytic modification (the zymogen can be activated via different pathways, the pre2 pathway: cleavage at Arg271 and prethrombin 2 of prothrombin by the membrane-bound factor Xa alone, the meizo pathway: factor Va directs prothrombin activation by factor Xa through the meizothrombin pathway, characterized by initial cleavage at Arg320, the prothrombinase complex is responsible for activation, overview); Homo sapiens [Bukys 2006]
- proteolytic modification (thrombinogen activation to thrombin by factor Va); Homo sapiens [Choi 2011]
- proteolytic modification (wild-type and mutant enzyme activation by the prothrombinase complex); Homo sapiens [Bah 2006]
- proteolytic modification (zymogen: prothrombin); Homo sapiens, Bos taurus [Lanchantin 1973, Giglio 1976, Jhoti 1999, Gibbs 1995]
- side-chain modification (carbohydrate is associated only with the B chain); Homo sapiens [Fenton 1977]
- side-chain modification (the A chain contains no carbohydrate, the B chain contains 3.5% neutral sugar, 2.6% glucosamine, and 1.5% sialic acid); Homo sapiens [Thompson 1977]

Variants:
- a natural deletion mutant DELTAK9 of prothrombin from 2 homozygous humans lacks Lys9 and Lys10 residues of the A-chain shows 18fold reduced activity with substrate D-phenylalanyl-pipecolyl-L-arginine-4-nitroanilide and 60fold reduced activity with fibrinopeptide A compared to the wild-type enzyme, mutant shows reduced sensitivity to antithrombin, and Na+, and a defective PARI receptor recognition, thus reduced platelet activation, alteration of A-and B-chain conformation, especially insertion loop 60, and the catalytic triad residues; Homo sapiens [De Cristofaro 2004]
- chemical modification of carboxyl groups by glycine ethyl ester. Modified enzyme induces platelet aggregation through the activation of PAR1, and modified anhydrothrombin inhibits this process completely. Neither modified anhydrothrombin nor modified thrombin inhibit thrombin-induced platelet aggregation; Homo sapiens [Hosokawa 2005]
- construction of diverse mutants by site-directed mutagenesis, reduced activity or no remaining activity in activation of factor V and factor VIII, overview; Homo sapiens [Myles 2002]
- defective mutant enzymes of 2 humans with congenital afibrinogenemia, termed MC and KU, show impaired binding of thrombin to the thrombin binding sites of fibrin and fibrin gamma' peptides, respectively; Homo sapiens [de Bosch 2002]
- engineering thrombin for selective specificity toward protein C and PAR1 by site-directed mutagenesis, overview; Homo sapiens [Marino 2010]
- fusion of the N-terminal acidic extension, residues 1-75, of heparin cofactor II to alpha1-proteinase inhibitor M358R to the enzyme specifically increases the rate of thrombin inhibition by 6fold, the mutant is termed HAPI M358R, maximal enhancement of alpha1-PI M358R activity requires the acidic residues between HCII residues 55 and 75, because no enhancement is observed either by fusion of residues 1-54 alone or by fusion of a mutated HCII acidic extension in which all Glu and Asp residues between positions 55 and 75 are neutralized by mutation, overview; Homo sapiens [Sutherland 2006]
- immobilization of thrombin, determination of optimal conditions, overview. Application of immobilized thrombin for production of S-thanatin, small antimicrobial peptide with 21 amino acid residue, expressed in Escherichia coli strain BL21(DE3) as a fusion protein containing thrombin cleavage site. The immobilizes thrombin in polyacrylamide gel shows excellent cleavage performance within wider ranges of pH value and temperature for reaction than free enzyme, and the residual activity remain above 75% after ten times of usage; Bos taurus [Wu 2011]
- in mice homozygously lacking the thrombin inhibitor protease nexin, the PI3K-Akt pathway is constitutively activated and expression of myofibroblastic marker smooth-muscle actin is enhanced in vivo in hair follicle dermal cells; Mus musculus [Feutz 2008]
- lack of thrombin generation in factor II-deficient plasma; Homo sapiens [Stief 2006]
- when the W215E mutation is combined with deletion of nine residues in the autolysis loop, which by itself shifts the specificity of the enzyme from fibrinogen and PAR1 to protein C, the resulting construct features significant activity only toward PAR1; Homo sapiens [Marino 2010]
- C191A (site-directed mutagenesis, altered substrate specificity compared to the wild-type enzyme); Homo sapiens [Marino 2010]
- C220A (site-directed mutagenesis, altered substrate specificity compared to the wild-type enzyme); Homo sapiens [Marino 2010]
- D100A (site-directed mutagenesis, altered substrate specificity compared to the wild-type enzyme); Homo sapiens [Marino 2010]
- D120N (site-directed mutagenesis, the mutant shows conformational changes compared to the wild-type enzyme); Homo sapiens [Pineda 2006]
- D14A (site-directed mutagenesis, altered substrate specificity compared to the wild-type enzyme); Homo sapiens [Marino 2010]
- D14lA (site-directed mutagenesis, altered substrate specificity compared to the wild-type enzyme); Homo sapiens [Marino 2010]
- D178A (site-directed mutagenesis, altered substrate specificity compared to the wild-type enzyme); Homo sapiens [Marino 2010]
- D186aA (site-directed mutagenesis, altered substrate specificity compared to the wild-type enzyme); Homo sapiens [Marino 2010]
- D189A (site-directed mutagenesis, altered substrate specificity compared to the wild-type enzyme); Homo sapiens [Marino 2010]
- D189A (site-directed mutagenesis, reduced substrate and monovalent cation specificity and enzyme activity); Homo sapiens [Prasad 2004]
- D189E (site-directed mutagenesis, reduced substrate and monovalent cation specificity and enzyme activity); Homo sapiens [Prasad 2004]
- D189N (site-directed mutagenesis, reduced substrate and monovalent cation specificity and enzyme activity); Homo sapiens [Prasad 2004]
- D189S (site-directed mutagenesis, reduced substrate and monovalent cation specificity and proteolytic activity, amidolytic activity is slightly reduced); Homo sapiens [Prasad 2004]
- D1aA (site-directed mutagenesis, altered substrate specificity compared to the wild-type enzyme); Homo sapiens [Marino 2010]
- D221A (site-directed mutagenesis, altered substrate specificity compared to the wild-type enzyme); Homo sapiens [Marino 2010]
- D221A/D222K (no binding of Na+, crystallization data); Homo sapiens [Pineda 2004a]
- D222A (site-directed mutagenesis, altered substrate specificity compared to the wild-type enzyme); Homo sapiens [Marino 2010]
- D60eA (site-directed mutagenesis, altered substrate specificity compared to the wild-type enzyme); Homo sapiens [Marino 2010]
- E14cA (site-directed mutagenesis, altered substrate specificity compared to the wild-type enzyme); Homo sapiens [Marino 2010]
- E14eA (site-directed mutagenesis, altered substrate specificity compared to the wild-type enzyme); Homo sapiens [Marino 2010]
- E14hA (site-directed mutagenesis, altered substrate specificity compared to the wild-type enzyme); Homo sapiens [Marino 2010]
- E186bA (site-directed mutagenesis, altered substrate specificity compared to the wild-type enzyme); Homo sapiens [Marino 2010]
- E192A (site-directed mutagenesis, altered substrate specificity compared to the wild-type enzyme); Homo sapiens [Marino 2010]
- E1cA (site-directed mutagenesis, altered substrate specificity compared to the wild-type enzyme); Homo sapiens [Marino 2010]
- E217A (site-directed mutagenesis, altered substrate specificity compared to the wild-type enzyme); Homo sapiens [Marino 2010]
- E217A (site-directed mutagenesis, mutation of a residue involved in interaction with substrate factore XIII, the mutant shows reduced activity compared to the wild-type enzyme, the mutation affects hydrolysis of substrates due to interruption of key structural contacts involving the thrombin 220 loop and the S1 specificity pocket); Homo sapiens [Isetti 2007]
- E217C/K224C (mutant in which the 225-loop of the Na+-binding site is stabilized by an engineered disulfide bond, the activity of the mutant is dramatically impaired, though thrombomodulin interacts with this mutant with more than 20fold elevated KD to partially restore its activity, the mutant exhibits about 2-3fold higher KD for interaction with Na+ and does not clot fibrinogen or activated protein C in the presence of thrombomodulin); Homo sapiens [Qureshi 2009]
- E217K (retains ability to activate the anticoagulant protein C pathway, inable to convert fibrinogen to a fibrin clot. Allosteric inactivation by destabilization of Na+ binding site, thus representing the Na+-free, catalytically slow form); Homo sapiens [Carter 2004]
- E229A (mutation substantially shifts thrombin's specificity in favour of the anticoagulant substrate, protein C); Homo sapiens [Gibbs 1995]
- E229K (the mutation shifts the substrate specificity of thrombin by 130fold to favor the activation of the anticoagulant substrate protein C over the procoagulant substrate fibrinogen. The mutant enzyme is also less effective in activating platelets, is resistant to inhibition by antithrombin III and displays a prolonged half-life in plasma); Homo sapiens [Tsiang 1996]
- E39A (site-directed mutagenesis, altered substrate specificity compared to the wild-type enzyme); Homo sapiens [Marino 2010]
- E77A (site-directed mutagenesis, altered substrate specificity compared to the wild-type enzyme); Homo sapiens [Marino 2010]
- E80A (site-directed mutagenesis, altered substrate specificity compared to the wild-type enzyme); Homo sapiens [Marino 2010]
- E8A (site-directed mutagenesis, altered substrate specificity compared to the wild-type enzyme); Homo sapiens [Marino 2010]
- E97aA (site-directed mutagenesis, altered substrate specificity compared to the wild-type enzyme); Homo sapiens [Marino 2010]
- F227A (site-directed mutagenesis, altered substrate specificity compared to the wild-type enzyme); Homo sapiens [Marino 2010]
- F245A (site-directed mutagenesis, altered substrate specificity compared to the wild-type enzyme); Homo sapiens [Marino 2010]
- F34A (site-directed mutagenesis, altered substrate specificity compared to the wild-type enzyme); Homo sapiens [Marino 2010]
- F60hA (site-directed mutagenesis, altered substrate specificity compared to the wild-type enzyme); Homo sapiens [Marino 2010]
- G193A (site-directed mutagenesis, altered substrate specificity compared to the wild-type enzyme); Homo sapiens [Marino 2010]
- G223a (site-directed mutagenesis, altered substrate specificity compared to the wild-type enzyme); Homo sapiens [Marino 2010]
- G226A (site-directed mutagenesis, altered substrate specificity compared to the wild-type enzyme); Homo sapiens [Marino 2010]
- G548A (naturally occuring mutant, substrate binding pocket mutation, loss of proteolytic activity against native substrates fibrinogen, protein C, and synthetic substrates, reduced ability to bind antithrombin III, causes dysprothrombinemia); Homo sapiens [Sekine 2002]
- H71A (site-directed mutagenesis, altered substrate specificity compared to the wild-type enzyme); Homo sapiens [Marino 2010]
- I174A (site-directed mutagenesis, altered substrate specificity compared to the wild-type enzyme); Homo sapiens [Marino 2010]
- I174A (site-directed mutagenesis, mutation of a residue involved in interaction with substrate factore XIII, the mutant shows reduced activity compared to the wild-type enzyme); Homo sapiens [Isetti 2007]
- I24A (site-directed mutagenesis, altered substrate specificity compared to the wild-type enzyme); Homo sapiens [Marino 2010]
- I82A (site-directed mutagenesis, altered substrate specificity compared to the wild-type enzyme); Homo sapiens [Marino 2010]
- K109A (site-directed mutagenesis, altered substrate specificity compared to the wild-type enzyme); Homo sapiens [Marino 2010]
- K10A (site-directed mutagenesis, altered substrate specificity compared to the wild-type enzyme); Homo sapiens [Marino 2010]
- K110A (site-directed mutagenesis, altered substrate specificity compared to the wild-type enzyme); Homo sapiens [Marino 2010]
- K169A (site-directed mutagenesis, altered substrate specificity compared to the wild-type enzyme); Homo sapiens [Marino 2010]
- K186dA (site-directed mutagenesis, altered substrate specificity compared to the wild-type enzyme); Homo sapiens [Marino 2010]
- K222D (introduction of activation by Na+ similar to human enzyme, wild-type is not activated by Na+); Mus musculus [Bush 2006]
- K224A (site-directed mutagenesis, altered substrate specificity compared to the wild-type enzyme); Homo sapiens [Marino 2010]
- K235A (site-directed mutagenesis, altered substrate specificity compared to the wild-type enzyme); Homo sapiens [Marino 2010]
- K236A (site-directed mutagenesis, altered substrate specificity compared to the wild-type enzyme); Homo sapiens [Marino 2010]
- K240A (site-directed mutagenesis, altered substrate specificity compared to the wild-type enzyme); Homo sapiens [Marino 2010]
- K36A (site-directed mutagenesis, altered substrate specificity compared to the wild-type enzyme); Homo sapiens [Marino 2010]
- K60fA (site-directed mutagenesis, altered substrate specificity compared to the wild-type enzyme); Homo sapiens [Marino 2010]
- K70A (site-directed mutagenesis, altered substrate specificity compared to the wild-type enzyme); Homo sapiens [Marino 2010]
- K81A (site-directed mutagenesis, altered substrate specificity compared to the wild-type enzyme); Homo sapiens [Marino 2010]
- K9A (site-directed mutagenesis, altered substrate specificity compared to the wild-type enzyme); Homo sapiens [Marino 2010]
- L60A (site-directed mutagenesis, altered substrate specificity compared to the wild-type enzyme); Homo sapiens [Marino 2010]
- L65A (site-directed mutagenesis, altered substrate specificity compared to the wild-type enzyme); Homo sapiens [Marino 2010]
- L99A (site-directed mutagenesis, altered substrate specificity compared to the wild-type enzyme); Homo sapiens [Marino 2010]
- L99A (site-directed mutagenesis, mutation of a residue involved in interaction with substrate factore XIII, the mutant shows eliminated activity compared to the wild-type enzyme); Homo sapiens [Isetti 2007]
- M84A (site-directed mutagenesis, altered substrate specificity compared to the wild-type enzyme); Homo sapiens [Marino 2010]
- N143P t (the mutant features no Na+-dependent enhancement of kcat yet binds Na+ with an affinity comparable to that of wild type); Homo sapiens [Niu 2009]
- N60gA (site-directed mutagenesis, altered substrate specificity compared to the wild-type enzyme); Homo sapiens [Marino 2010]
- P186A (site-directed mutagenesis, altered substrate specificity compared to the wild-type enzyme); Homo sapiens [Marino 2010]
- P198A (site-directed mutagenesis, altered substrate specificity compared to the wild-type enzyme); Homo sapiens [Marino 2010]
- P37A (site-directed mutagenesis, altered substrate specificity compared to the wild-type enzyme); Homo sapiens [Marino 2010]
- P60bA (site-directed mutagenesis, altered substrate specificity compared to the wild-type enzyme); Homo sapiens [Marino 2010]
- P60cA (site-directed mutagenesis, altered substrate specificity compared to the wild-type enzyme); Homo sapiens [Marino 2010]
- Q38A (site-directed mutagenesis, altered substrate specificity compared to the wild-type enzyme); Homo sapiens [Marino 2010]
- R101A (site-directed mutagenesis, altered substrate specificity compared to the wild-type enzyme); Homo sapiens [Marino 2010]
- R126A (site-directed mutagenesis, altered substrate specificity compared to the wild-type enzyme); Homo sapiens [Marino 2010]
- R14dA (site-directed mutagenesis, altered substrate specificity compared to the wild-type enzyme); Homo sapiens [Marino 2010]
- R155A/R271A/R286A (site-directed mutagenesis, the mutation of enzyme's proteolytic cleavage sites hinder the activation of the enzyme); Homo sapiens [Bae 2007]
- R155A/R284A/R271A (site-directed mutagenesis, the mutant enzyme can be cleaved only at Arg320, cleavage is completely inhibited by Asp-Tyr-Asp-Tyr-Gln); Homo sapiens [Bukys 2006]
- R155A/R284A/R320A (site-directed mutagenesis, the mutant enzyme can be cleaved only at Arg271, no inhibition of cleavage by Asp-Tyr-Asp-Tyr-Gln); Homo sapiens [Bukys 2006]
- R165A (site-directed mutagenesis, altered substrate specificity compared to the wild-type enzyme); Homo sapiens [Marino 2010]
- R173A (site-directed mutagenesis, altered substrate specificity compared to the wild-type enzyme); Homo sapiens [Marino 2010]
- R175A (site-directed mutagenesis, altered substrate specificity compared to the wild-type enzyme); Homo sapiens [Marino 2010]
- R187A (site-directed mutagenesis, altered substrate specificity compared to the wild-type enzyme); Homo sapiens [Marino 2010]
- R221aA (site-directed mutagenesis, altered substrate specificity compared to the wild-type enzyme); Homo sapiens [Marino 2010]
- R233A (site-directed mutagenesis, altered substrate specificity compared to the wild-type enzyme); Homo sapiens [Marino 2010]
- R35A (site-directed mutagenesis, altered substrate specificity compared to the wild-type enzyme); Homo sapiens [Marino 2010]
- R4A (site-directed mutagenesis, altered substrate specificity compared to the wild-type enzyme); Homo sapiens [Marino 2010]
- R67A (site-directed mutagenesis, altered substrate specificity compared to the wild-type enzyme); Homo sapiens [Marino 2010]
- R67C/I82C (mutant in which the 70-80 loop of exosite-1 is stabilized by an engineered disulfide bond, mutant does not bind thrombomodulin and exhibits a normal amidolytic activity. The mutant exhibits about 2-3fold higher KD for interaction with Na+ and does not clot fibrinogen or activated protein C in the presence of thrombomodulin); Homo sapiens [Qureshi 2009]
- R73A (site-directed mutagenesis, altered substrate specificity compared to the wild-type enzyme); Homo sapiens [Marino 2010]
- R75A (site-directed mutagenesis, altered substrate specificity compared to the wild-type enzyme); Homo sapiens [Marino 2010]
- R77aA (site-directed mutagenesis, altered substrate specificity compared to the wild-type enzyme); Homo sapiens [Marino 2010]
- R77aA (site-directed mutagenesis, inactive mutant); Homo sapiens [Pineda 2006]
- R77aA (the mutant of thrombin prevents the autolytic cleavage at R77a in exosite I and enables crystallization of thrombin free of inhibitors); Homo sapiens [Carrell 2006]
- R93A (site-directed mutagenesis, altered substrate specificity compared to the wild-type enzyme); Homo sapiens [Marino 2010]
- R97A (site-directed mutagenesis, altered substrate specificity compared to the wild-type enzyme); Homo sapiens [Marino 2010]
- S171A (site-directed mutagenesis, altered substrate specificity compared to the wild-type enzyme); Homo sapiens [Marino 2010]
- S195A (catalytically inactive mutant enzyme); Homo sapiens [Gianni 2007]
- S195A (inactive); Homo sapiens [Gandhi 2010]
- S195A (mutation of the catalytic residue, inactive mutant); Mus musculus [Bah 2007]
- S214A (site-directed mutagenesis, altered substrate specificity compared to the wild-type enzyme); Homo sapiens [Marino 2010]
- S36aA (site-directed mutagenesis, altered substrate specificity compared to the wild-type enzyme); Homo sapiens [Marino 2010]
- T172A (site-directed mutagenesis, altered substrate specificity compared to the wild-type enzyme); Homo sapiens [Marino 2010]
- T60iA (site-directed mutagenesis, altered substrate specificity compared to the wild-type enzyme); Homo sapiens [Marino 2010]
- T74A (site-directed mutagenesis, altered substrate specificity compared to the wild-type enzyme); Homo sapiens [Marino 2010]
- V163A (site-directed mutagenesis, altered substrate specificity compared to the wild-type enzyme); Homo sapiens [Marino 2010]
- V200A (site-directed mutagenesis, altered substrate specificity compared to the wild-type enzyme); Homo sapiens [Marino 2010]
- W215A (site-directed mutagenesis, altered substrate specificity compared to the wild-type enzyme); Homo sapiens [Marino 2010]
- W215A (site-directed mutagenesis, mutation of a residue involved in interaction with substrate factore XIII, the mutant shows highly reduced activity compared to the wild-type enzyme); Homo sapiens [Isetti 2007]
- W215A (site-directed mutagenesis, the mutation significantly compromises cleavage of the anticoagulant protein C but has no effect on the hydrolysis of fibrinogen and PAR1); Homo sapiens [Pineda 2006]
- W215A/E217A (drastically impaired catalytic activity, but able to efficiently activate protein C in presence of thrombomodulin); Homo sapiens [Pineda 2004b]
- W215A/E217A (largely compromised fibrinogen cleavage, severe reduction in cleavage of PAR1, PAR4); Mus musculus [Bush 2006]
- W215A/E217A (site-directed mutagenesis, altered substrate specificity compared to the wild-type enzyme, the mutant shows significant perturbation of fibrinogen and PAR1 cleavage over protein C activation); Homo sapiens [Marino 2010]
- W215A/E217A (site-directed mutagenesis, mutation of a residue involved in interaction with substrate factore XIII, the mutant shows highly reduced activity compared to the wild-type enzyme); Homo sapiens [Isetti 2007]
- W215A/E217A (strikingly compromised fibrinogen cleavage, severe reduction in cleavage of PAR1, PAR4); Homo sapiens [Bush 2006]
- W215A/E217A (the thrombin mutant is a potent anticoagulant both in vitro and in vivo); Mus musculus, Homo sapiens [Gandhi 2009]
- W215A/E217K (site-directed mutagenesis, altered substrate specificity compared to the wild-type enzyme, the mutant features a less pronounced anticoagulant/antithrombotic profile compared with the wild-type); Homo sapiens [Marino 2010]
- W215D (site-directed mutagenesis, altered substrate specificity compared to the wild-type enzyme); Homo sapiens [Marino 2010]
- W215E (site-directed mutagenesis, altered substrate specificity compared to the wild-type enzyme, mutant W215E is 10fold more specific for protein C than fibrinogen and PAR1); Homo sapiens [Marino 2010]
- W215F (site-directed mutagenesis, altered substrate specificity compared to the wild-type enzyme); Homo sapiens [Marino 2010]
- W215H (site-directed mutagenesis, altered substrate specificity compared to the wild-type enzyme); Homo sapiens [Marino 2010]
- W215I (site-directed mutagenesis, altered substrate specificity compared to the wild-type enzyme, mutant W215I features a kcat/Km value for cleavage of fibrinogen that is about 100000fold lower than that of wild-type. The kcat/Km value for PAR1 activation is 10,000fold lower compared with wild-type, but the kcat/Km value for activation of protein C in the presence of thrombomodulin is perturbed); Homo sapiens [Marino 2010]
- W215L (site-directed mutagenesis, altered substrate specificity compared to the wild-type enzyme); Homo sapiens [Marino 2010]
- W215M (site-directed mutagenesis, altered substrate specificity compared to the wild-type enzyme); Homo sapiens [Marino 2010]
- W215P (site-directed mutagenesis, altered substrate specificity compared to the wild-type enzyme); Homo sapiens [Marino 2010]
- W215P (site-directed mutagenesis, the mutation significantly compromises cleavage of the anticoagulant protein C but has no effect on the hydrolysis of fibrinogen and PAR1); Homo sapiens [Pineda 2006]
- W215R (site-directed mutagenesis, altered substrate specificity compared to the wild-type enzyme); Homo sapiens [Marino 2010]
- W215T (site-directed mutagenesis, altered substrate specificity compared to the wild-type enzyme); Homo sapiens [Marino 2010]
- W215V (site-directed mutagenesis, altered substrate specificity compared to the wild-type enzyme); Homo sapiens [Marino 2010]
- W215Y (site-directed mutagenesis, altered substrate specificity compared to the wild-type enzyme); Homo sapiens [Marino 2010]
- W237A (site-directed mutagenesis, altered substrate specificity compared to the wild-type enzyme); Homo sapiens [Marino 2010]
- W29A (site-directed mutagenesis, altered substrate specificity compared to the wild-type enzyme); Homo sapiens [Marino 2010]
- W60dA (site-directed mutagenesis, altered substrate specificity compared to the wild-type enzyme); Homo sapiens [Marino 2010]
- W96A (site-directed mutagenesis, altered substrate specificity compared to the wild-type enzyme); Homo sapiens [Marino 2010]
- Y117A (site-directed mutagenesis, altered substrate specificity compared to the wild-type enzyme); Homo sapiens [Marino 2010]
- Y184aA (site-directed mutagenesis, altered substrate specificity compared to the wild-type enzyme); Homo sapiens [Marino 2010]
- Y225A (site-directed mutagenesis, altered substrate specificity compared to the wild-type enzyme); Homo sapiens [Marino 2010]
- Y228A (site-directed mutagenesis, altered substrate specificity compared to the wild-type enzyme); Homo sapiens [Marino 2010]
- Y60aA (site-directed mutagenesis, altered substrate specificity compared to the wild-type enzyme); Homo sapiens [Marino 2010]
- Y76A (site-directed mutagenesis, altered substrate specificity compared to the wild-type enzyme); Homo sapiens [Marino 2010]
- Y89A (site-directed mutagenesis, altered substrate specificity compared to the wild-type enzyme); Homo sapiens [Marino 2010]

References:
[Fenton 1977] Fenton, J.W.; Fasco, M.J.; Stackrow, A.B.; Aronson, D.L.; Young, A.M.; Finlayson, J.S Human thrombins. Production, evaluation, and properties of alpha-thrombin (1977), J. Biol. Chem., 252, 3587-3598.
[Lanchantin 1973] Lanchantin, G.F.; Friedmann, J.A.; Hart, D.W. Two forms of human thrombin. Isolation and characterization (1973), J. Biol. Chem., 248, 5956-5966.
[Giglio 1976] Giglio, J.R.; Rossi, A.; Leone, F.A.; Chiericato, G.; Say, J.C. Isolation and characterization of an active three-chain molecular species of bovine thrombin (1976), Biochem. J., 159, 29-33.
[Thompson 1977] Thompson, A.R.; Enfield, D.L.; Ericsson, L.H.; Legaz, M.E.; Fenton II, J.W. Human thrombin: partial primary structure (1977), Arch. Biochem. Biophys., 178, 356-367.
[Jhoti 1999] Jhoti, H.; Cleasby, A.; Reid, S.; Thomas, P.J.; Weir, M.; Wonacott, A. Crystal structures of thombin complexed to a novel series of synthetic inhibitors containing a 5,5-trans lactone template (1999), Biochemistry, 38, 7969-7977.
[Gibbs 1995] Gibbs, C.S.; Coutre, S.E.; Tsiang, M.; Li, W.X.; Jain, A.K.; Dunn, K.E.; Law, V.S.; Mao, C.T.; Matsumura, S.Y.; Mejza, S.J.; Paborsky, L.R.; Leung, L.L.K. Conversion of thrombin into an anticoagulant by protein engineering (1995), Nature, 378, 413-416.
[Tsiang 1996] Tsiang, M.; Paborsky, L.R.; Li, W.X.; Jain, A.K.; Mao, C.T.; Dunn, K.E.; Lee, D.W.; Matsumura, S.Y.; Matteucci, M.D.; Coutre, S.E.; Leung, L.L.K.; Gibbs, C.S. Protein engineering thrombin for optimal specificity and potency of anticoagulant activity in vivo (1996), Biochemistry, 35, 16449-16457.
[Myles 2002] Myles, T.; Yun, T.H.; Leung, L.L. Structural requirements for the activation of human factor VIII by thrombin (2002), Blood, 100, 2820-2826.
[Prasad 2004] Prasad, S.; Cantwell, A.M.; Bush, L.A.; Shih, P.; Xu, H.; Di Cera, E. Residue Asp-189 controls both substrate binding and the monovalent cation specificity of thrombin (2004), J. Biol. Chem., 279, 10103-10108.
[De Cristofaro 2004] De Cristofaro, R.; Akhavan, S.; Altomare, C.; Carotti, A.; Peyvandi, F.; Mannucci, P.M. A natural prothrombin mutant reveals an unexpected influence of A-chain structure on the activity of human alpha-thrombin (2004), J. Biol. Chem., 279, 13035-13043.
[Sekine 2002] Sekine, O.; Sugo, T.; Ebisawa, K.; Umeyama, H.; Iwahana, H.; Ruiz-Saez, A.; de Bosch, N.; Matsudai, M. Substitution of Gly-548 to Ala in the substrate binding pocket of prothrombin Perija leads to the loss of thrombin proteolytic activity (2002), Thromb. Haemost., 87, 282-287.
[de Bosch 2002] de Bosch, N.B.; Mosesson, M.W.; Ruiz-Saez, A.; Echenagucia, M.; Rodriguez-Lemoin, A. Inhibition of thrombin generation in plasma by fibrin formation (antithrombin I) (2002), Thromb. Haemost., 88, 253-258.
[Michaud 2002] Michaud, S.E.; Wang, L.Z.; Korde, N.; Bucki, R.; Randhawa, P.K.; Pastore, J.J.; Falet, H.; Hoffmeister, K.; Kuuse, R.; Uibo, R.; Herod, J.; Sawyer, E.; Janmey, P.A. Purification of salmon thrombin and its potential as an alternative to mammalian thrombins in fibrin sealants (2002), Thromb. Res., 107, 245-254.
[Pineda 2004a] Pineda, A.O.; Zhang, E.; Guinto, E.R.; Savvides, S.N.; Tulinsky, A.; Di Cera, E. Crystal structure of the thrombin mutant D221A/D222K: the Asp222:Arg187 ion-pair stabilizes the fast form (2004), Biophys. Chem., 112, 253-256.
[Carter 2004] Carter, W.J.; Myles, T.; Gibbs, C.S.; Leung, L.L.; Huntington, J.A. Crystal structure of anticoagulant thrombin variant E217K provides insights into thrombin allostery (2004), J. Biol. Chem., 279, 26387-26394.
[Pineda 2004b] Pineda, A.O.; Chen, Z.W.; Caccia, S.; Cantwell, A.M.; Savvides, S.N.; Waksman, G.; Mathews, F.S.; Di Cera, E. The anticoagulant thrombin mutant W215A/E217A has a collapsed primary specificity pocket (2004), J. Biol. Chem., 279, 39824-39828.
[Panizzi 2006] Panizzi, P.; Friedrich, R.; Fuentes-Prior, P.; Richter, K.; Bock, P.E.; Bode, W. Fibrinogen substrate recognition by staphylocoagulase.(pro)thrombin complexes (2006), J. Biol. Chem., 281, 1179-1187.
[Bush 2006] Bush, L.A.; Nelson, R.W.; Di Cera, E. Murine thrombin lacks Na+ activation but retains high catalytic activity (2006), J. Biol. Chem., 281, 7183-7188.
[Hosokawa 2005] Hosokawa, K.; Ohnishi, T.; Kawakami, A.; Wakabayashi, S.; Koide, T. Chemically modified thrombin and anhydrothrombin that differentiate macromolecular substrates of thrombin (2005), J. Thromb. Haemost., 3, 2703-2711.
[Sutherland 2006] Sutherland, J.S.; Bhakta, V.; Filion, M.L.; Sheffield, W.P. The transferable tail: fusion of the N-terminal acidic extension of heparin cofactor II to alpha1-proteinase inhibitor M358R specifically increases the rate of thrombin inhibition (2006), Biochemistry, 45, 11444-11452.
[Isetti 2007] Isetti, G.; Maurer, M.C. Employing mutants to study thrombin residues responsible for factor XIII activation peptide recognition: a kinetic study (2007), Biochemistry, 46, 2444-2452.
[Carrell 2006] Carrell, C.J.; Bush, L.A.; Mathews, F.S.; Di Cera, E. High resolution crystal structures of free thrombin in the presence of K(+) reveal the molecular basis of monovalent cation selectivity and an inactive slow form (2006), Biophys. Chem., 121, 177-184.
[Gianni 2007] Gianni, S.; Ivarsson, Y.; Bah, A.; Bush-Pelc, L.A.; Di Cera, E. Mechanism of Na+ binding to thrombin resolved by ultra-rapid kinetics (2007), Biophys. Chem., 131, 111-114.
[Bae 2007] Bae, J.S.; Yang, L.; Manithody, C.; Rezaie, A.R. The ligand occupancy of endothelial protein C receptor switches the protease-activated receptor 1-dependent signaling specificity of thrombin from a permeability-enhancing to a barrier-protective response in endothelial cells (2007), Blood, 110, 3909-3916.
[Stief 2006] Stief, T.W. Specific determination of plasmatic thrombin activity (2006), Clin. Appl. Thromb. Hemost., 12, 324-329.
[Pineda 2006] Pineda, A.O.; Chen, Z.W.; Bah, A.; Garvey, L.C.; Mathews, F.S.; Di Cera, E. Crystal structure of thrombin in a self-inhibited conformation (2006), J. Biol. Chem., 281, 32922-32928.
[Bukys 2006] Bukys, M.A.; Kim, P.Y.; Nesheim, M.E.; Kalafatis, M. A control switch for prothrombinase: characterization of a hirudin-like pentapeptide from the COOH terminus of factor Va heavy chain that regulates the rate and pathway for prothrombin activation (2006), J. Biol. Chem., 281, 39194-39204.
[Bah 2006] Bah, A.; Garvey, L.C.; Ge, J.; Di Cera, E. Rapid kinetics of Na+ binding to thrombin (2006), J. Biol. Chem., 281, 40049-40056.
[Bah 2007] Bah, A.; Chen, Z.; Bush-Pelc, L.A.; Mathews, F.S.; Di Cera, E. Crystal structures of murine thrombin in complex with the extracellular fragments of murine protease-activated receptors PAR3 and PAR4 (2007), Proc. Natl. Acad. Sci. USA, 104, 11603-11608.
[Feutz 2008] Feutz, A.C.; Barrandon, Y.; Monard, D. Control of thrombin signaling through PI3K is a mechanism underlying plasticity between hair follicle dermal sheath and papilla cells (2008), J. Cell Sci., 121, 1435-1443.
[Qureshi 2009] Qureshi, S.H.; Yang, L.; Manithody, C.; Iakhiaev, A.V.; Rezaie, A.R. Mutagenesis studies toward understanding allostery in thrombin (2009), Biochemistry, 48, 8261-8270.
[Gandhi 2009] Gandhi, P.S.; Page, M.J.; Chen, Z.; Bush-Pelc, L.; Di Cera, E. Mechanism of the anticoagulant activity of thrombin mutant W215A/E217A (2009), J. Biol. Chem., 284, 24098-24105.
[Niu 2009] Niu, W.; Chen, Z.; Bush-Pelc, L.A.; Bah, A.; Gandhi, P.S.; Di Cera, E. Mutant N143P reveals how Na+ activates thrombin (2009), J. Biol. Chem., 284, 36175-36185.
[Gandhi 2010] Gandhi, P.S.; Chen, Z.; Di Cera, E. Crystal structure of thrombin bound to the uncleaved extracellular fragment of PAR1 (2010), J. Biol. Chem., 285, 15393-15398.
[Wu 2011] Wu, G.; Deng, X.; Li, X.; Wang, X.; Wang, S.; Xu, H. Application of immobilized thrombin for production of S-thanatin expressed in Escherichia coli (2011), Appl. Microbiol. Biotechnol., 92, 85-93.
[Kawanami 2011] Kawanami, D.; Matoba, K.; Kanazawa, Y.; Ishizawa, S.; Yokota, T.; Utsunomiya, K. Thrombin induces MCP-1 expression through Rho-kinase and subsequent p38MAPK/NF-kappaB signaling pathway activation in vascular endothelial cells (2011), Biochem. Biophys. Res. Commun., 411, 798-803.
[Choi 2011] Choi, S.H.; Smith, S.A.; Morrissey, J.H. Polyphosphate is a cofactor for the activation of factor XI by thrombin (2011), Blood, 118, 6963-6970.
[Marino 2010] Marino, F.; Pelc, L.A.; Vogt, A.; Gandhi, P.S.; Di Cera, E. Engineering thrombin for selective specificity toward protein C and PAR1 (2010), J. Biol. Chem., 285, 19145-19152.
[Kerk 2010] Kerk, N.; Strozyk, E.A.; Poeppelmann, B.; Schneider, S.W. The mechanism of melanoma-associated thrombin activity and von Willebrand factor release from endothelial cells (2010), J. Invest. Dermatol., 130, 2259-2268.